Drug: Modecainide (USAN/INN)
KEGG drug D05065

Properties
- Formula: C22H28N2O3
- Exact mass: 368.2100
- Mol weight: 368.47

Efficacy
- Antiarrhythmic, Cardiac depressant

Cross-references
- CAS: 81329-71-7
- PubChem: 47206792
- ChEBI: 230065
- LigandBox: D05065
- NIKKAJI: J388.667K
